Caption: Schematic diagram illustrating the signaling pathway involved in surfactin-inhibited PM-induced human oral squamous cell carcinoma cell line migration and invasion. PM induces MMP-2/9-dependent cell migration and invasion via the PI3K/Akt/mTOR and PI3K/Akt/NF-κB and AP-1/IL-6 signaling pathways. Moreover, surfactin from Bacillus subtilis can inhibit MMP-2/9 expression via inhibition of the activation of these two pathways induced by PM and then reduce cell migration and invasion.
Paper: Surfactin from Bacillus subtilis attenuates ambient air particulate matter-promoted human oral cancer cells metastatic potential. Thi Thuy Tien Vo, et al. J Cancer. 2020;11(20):6038-6049. PMC7477423, Figure 7
Pathway figure: Schematic diagram illustrating the signaling pathway involved in surfactin-inhibited PM-induced human oral squamous cell carcinoma cell line migration and invasion
